MNXR178957: TRANS-RXNAVI-26723.ce

Reaction: Phospholipids [side 1] = Phospholipids [side 2]
Mass and charge balanced. Transport between compartments.
Compounds:
- Phospholipids (MNXM1586; seedM:cpd27865), C5H5O8P*3, charge -1, SMILES [*]OP(=O)([O-])OCC(COC([*])=O)OC([*])=O

The same reaction in each source database:
- ModelSEED rxn29737 (TRANS-RXNAVI-26723.ce): Phospholipids [outside] = Phospholipids [inside]
